Organism: Escherichia coli O127:H6 (strain E2348/69 / EPEC)

Sub-pathway: L-valine from pyruvate
Step 2 of 4: Ketol-acid reductoisomerase (NADP(+)), gene ilvC (E2348C_4076), UniProt B7UMN1, EC 1.1.1.86
  (2R)-2,3-dihydroxy-3-methylbutanoate + NADP(+) = (2S)-2-acetolactate + NADPH + H(+) [RHEA:22068]
  (2R,3R)-2,3-dihydroxy-3-methylpentanoate + NADP(+) = (S)-2-ethyl-2-hydroxy-3-oxobutanoate + NADPH + H(+) [RHEA:13493]
  Cofactors: Mg(2+)
  Evidence for the pathway: by sequence model
Step 3 of 4: Dihydroxy-acid dehydratase, gene ilvD (E2348C_4073), UniProt B7UMM8, EC 4.2.1.9
  (2R)-2,3-dihydroxy-3-methylbutanoate => 3-methyl-2-oxobutanoate + H2O [RHEA:24809]
  (2R,3R)-2,3-dihydroxy-3-methylpentanoate => (S)-3-methyl-2-oxopentanoate + H2O [RHEA:27694]
  Cofactors: [2Fe-2S] cluster, Mg(2+)
  Function: Functions in the biosynthesis of branched-chain amino acids. Catalyzes the dehydration of (2R,3R)-2,3-dihydroxy-3-methylpentanoate (2,3-dihydroxy-3-methylvalerate) into 2-oxo-3-methylpentanoate (2-oxo-3-methylvalerate) and of (2R)-2,3-dihydroxy-3-methylbutanoate (2,3-dihydroxyisovalerate) into 2-oxo-3-methylbutanoate (2-oxoisovalerate), the penultimate precursor to L-isoleucine and L-valine, respectively.
  Evidence for the pathway: by sequence model

Pathway: L-valine biosynthesis (amino-acid biosynthesis) in Escherichia coli O127:H6 (strain E2348/69 / EPEC).
